Protein lipoylation via exogenous pathway in Salmonella choleraesuis (strain SC-B67)

Class: Protein modification

Sub-pathway: protein N(6)-(lipoyl)lysine from lipoate
Step 1 of 2: Lipoate-protein ligase A, gene lplA (SCH_4420), UniProt Q57G36, EC 6.3.1.20
  L-lysyl-[lipoyl-carrier protein] + (R)-lipoate + ATP = N(6)-[(R)-lipoyl]-L-lysyl-[lipoyl-carrier protein] + AMP + diphosphate + H(+) [RHEA:49288]
  Location: Cytoplasm
  Function: Catalyzes both the ATP-dependent activation of exogenously supplied lipoate to lipoyl-AMP and the transfer of the activated lipoyl onto the lipoyl domains of lipoate-dependent enzymes.
  Evidence for the pathway: by sequence model
Step 2 of 2: Lipoate-protein ligase A, gene lplA (SCH_4420), UniProt Q57G36, EC 6.3.1.20
  L-lysyl-[lipoyl-carrier protein] + (R)-lipoate + ATP = N(6)-[(R)-lipoyl]-L-lysyl-[lipoyl-carrier protein] + AMP + diphosphate + H(+) [RHEA:49288]
  Location: Cytoplasm
  Function: Catalyzes both the ATP-dependent activation of exogenously supplied lipoate to lipoyl-AMP and the transfer of the activated lipoyl onto the lipoyl domains of lipoate-dependent enzymes.
  Evidence for the pathway: by sequence model
